RHEA:54092: 3,4-dihydroxyphenylacetate + NADPH + O2 + H(+) = 2,4,5-trihydroxyphenylacetate + NADP(+) + H2O

Left side:
- 3,4-dihydroxyphenylacetate [(3,4-dihydroxyphenyl)acetate]: CHEBI:17612; formula C8H7O4, charge -1; SMILES O=C([O-])Cc1ccc(O)c(O)c1
- NADPH [NADPH(4−)]: CHEBI:57783; formula C21H26N7O17P3, charge -4; SMILES NC(=O)C1=CN([C@@H]2O[C@H](COP(=O)([O-])OP(=O)([O-])OC[C@H]3O[C@@H](n4cnc5c(N)ncnc54)[C@H](OP(=O)([O-])[O-])[C@@H]3O)[C@@H](O)[C@H]2O)C=CC1
- O2 [dioxygen]: CHEBI:15379; formula O2, charge 0; SMILES O=O
- H(+) [hydron]: CHEBI:15378; formula H, charge 1; SMILES [H+]
Right side:
- 2,4,5-trihydroxyphenylacetate: CHEBI:138056; formula C8H7O5, charge -1; SMILES O=C([O-])Cc1cc(O)c(O)cc1O
- NADP(+) [NADP(3−)]: CHEBI:58349; formula C21H25N7O17P3, charge -3; SMILES NC(=O)c1ccc[n+]([C@@H]2O[C@H](COP(=O)([O-])OP(=O)([O-])OC[C@H]3O[C@@H](n4cnc5c(N)ncnc54)[C@H](OP(=O)([O-])[O-])[C@@H]3O)[C@@H](O)[C@H]2O)c1
- H2O [water]: CHEBI:15377; formula H2O, charge 0; SMILES O
Reaction SMILES (left to right): O=C([O-])CC1=CC(O)=C(O)C=C1.NC(=O)C1=CN([C@@H]2O[C@H](COP(=O)([O-])OP(=O)([O-])OC[C@H]3O[C@@H](N4C=NC5=C4N=CN=C5N)[C@H](OP(=O)([O-])[O-])[C@@H]3O)[C@@H](O)[C@H]2O)C=CC1.O=O.[H+]>>O=C([O-])CC1=C(O)C=C(O)C(O)=C1.NC(=O)C1=CC=C[N+]([C@@H]2O[C@H](COP(=O)([O-])OP(=O)([O-])OC[C@H]3O[C@@H](N4C=NC5=C4N=CN=C5N)[C@H](OP(=O)([O-])[O-])[C@@H]3O)[C@@H](O)[C@H]2O)=C1.[H]O[H]
Status: approved, chemically balanced.

Enzymes curated in Swiss-Prot (1 proteins, 1 organisms):
- Aspergillus nidulans (Emericella nidulans): phacB, 3-hydroxyphenylacetate 6-hydroxylase (Q078T0; experimental; PMID:10329644, PMID:17189487)

Literature: PMID:17189487
